bisphenol AF
Chrysemys picta, Comparative Toxicogenomics Database, MeSH C583074

Interactions in context:
- bisphenol AF inhibits the reaction [[6-fluorotestosterone co-treated with Norgestrel] binds to and results in increased activity of AR protein] (PMID 33049310)
- bisphenol AF binds to and results in increased activity of ESR1 protein (PMID 33049310)
- bisphenol AF binds to and results in decreased activity of THRA protein (PMID 33049310)
